An enzyme

Name of this enzyme: Deleted entry
EC 2.4.1.98
Class: Transferases > Glycosyltransferases > Hexosyltransferases

## Comment
- Deleted entry: UDP-galactose-N-acetylglucosamine beta-D-galactosyl-transferase. Now included with EC 2.4.1.90, N-acetyllactosamine synthase

## History
- EC 2.4.1.98 created 1980, deleted 1984
